MNXR201213: reaction in the MetaNetX namespace

Reaction: 2-oxo-3-sulfanylpropanoate (MNXM1214) + L-kynurenine (MNXM733142) = 4-(2-aminophenyl)-2,4-dioxobutanoate (MNXM466) + L-cysteine (MNXM738068)
Mass and charge balanced.
Compounds:
- 2-oxo-3-sulfanylpropanoate (MNXM1214; chebi:57678), C3H3O3S, charge -1, SMILES O=C([O-])C(=O)CS
- L-kynurenine (MNXM733142; chebi:57959), C10H12N2O3, charge 0, SMILES NC1=CC=CC=C1C(=O)C[C@H]([NH3+])C(=O)[O-]
- 4-(2-aminophenyl)-2,4-dioxobutanoate (MNXM466; chebi:58147), C10H8NO4, charge -1, SMILES NC1=C(C(=O)CC(=O)C(=O)[O-])C=CC=C1
- L-cysteine (MNXM738068; chebi:35235), C3H7NO2S, charge 0, SMILES [NH3+][C@@H](CS)C(=O)[O-]

The same reaction in each source database:
- Rhea 69108: 2-oxo-3-sulfanylpropanoate + L-kynurenine = 4-(2-aminophenyl)-2,4-dioxobutanoate + L-cysteine
